MHC class II antigen presentation

Organism: Homo sapiens
Source: Reactome R-HSA-2132295; GO: antigen processing and presentation of exogenous peptide antigen via MHC class II (GO:0019886)

Antigen presenting cells (APCs) such as B cells, dendritic cells (DCs) and monocytes/macrophages express major histocompatibility complex class II molecules (MHC II) at their surface and present exogenous antigenic peptides to CD4+ T helper cells. CD4+ T cells play a central role in immune protection. On their activation they stimulate differentiation of B cells into antibody-producing B-cell blasts and initiate adaptive immune responses. MHC class II molecules are transmembrane glycoprotein heterodimers of alpha and beta subunits. Newly synthesized MHC II molecules present in the endoplasmic reticulum bind to a chaperone protein called invariant (Ii) chain. The binding of Ii prevents the premature binding of self antigens to the nascent MHC molecules in the ER and also guides MHC molecules to endocytic compartments. In the acidic endosomal environment, Ii is degraded in a stepwise manner, ultimately to free the class II peptide-binding groove for loading of antigenic peptides. Exogenous antigens are internalized by the APC by receptor mediated endocytosis, phagocytosis or pinocytosis into endocytic compartments of MHC class II positive cells, where engulfed antigens are degraded in a low pH environment by multiple acidic proteases, generating MHC class II epitopes. Antigenic peptides are then loaded into the class II ligand-binding groove. The resulting class II peptide complexes then move to the cell surface, where they are scanned by CD4+ T cells for specific recognition (Berger & Roche 2009, Zhou & Blum 2004, Watts 2004, Landsverk et al. 2009).
PMID: 19703008, 9316394, 19092054, 11684289, 15224094, 19217269, 8689559, 15531770

Part of: Adaptive Immune System

Steps, following the curated links (steps without a link are placed after those that make their inputs):

Step 1. Formation of MHC II alpha beta heterodimer
Reaction: HLA II alpha chain + HLA II beta chain => MHC II alpha beta heterodimer
Compartment: lumenal side of endoplasmic reticulum membrane
MHC II alpha and beta chains translocate to the ER and associate noncovalently to form an alpha beta heterodimer (Roche et al. 1991). This heterodimer then associates with a preformed invariant (Ii) chain trimer.
Where:
  HLA II alpha chain = any of HLA-DPA1, HLA-DQA1, HLA-DQA2, HLA-DRA
  HLA II beta chain = any of HLA-DPB1, HLA-DQB (HLA-DQB1), HLA-DQB2, HLA-DRB4, HLA-DRB5, HLA class II histocompatibility antigen, DRB1-15 beta chain (HLA-DRB1), HLA-DRB3
  MHC II alpha beta heterodimer = complex of HLA II alpha chain, HLA II beta chain
PMID: 8415765, 1956401, 16242130, 9312039
Next: step 2, step 3

Step 2. Interaction of invariant chain trimer and MHC II alpha beta dimer
Reaction: CANX [endoplasmic reticulum lumen] + Invariant chain trimer [lumenal side of endoplasmic reticulum membrane] + MHC II alpha beta heterodimer [lumenal side of endoplasmic reticulum membrane] => alpha beta dimer:Ii trimer:calnexin [lumenal side of endoplasmic reticulum membrane]
MHC II alpha beta dimers associate with a third polypeptide, the invariant chain (Ii), required for class II molecules to reach the endocytic pathway (Roche et al. 1991). The interaction of Ii with the MHC II alpha beta dimer serves multiple functions. It plays a role in assembly, folding, egress from the ER and transport through the Golgi. Ii exists as a trimer; residues 163-183 of the Ii lumenal domain are involved in covalent cross-linking. Residues 96-104 are critical for association with class II alpha beta dimers (Bijlmakers et al. 1994, Freisewinkel et al. 1993). Residues 89-104 known as CLIP (Class II-associated invariant chain peptide) are the part of the Ii chain that binds antigen binding MHC class II groove, remaining bound until the MHC receptor is completely assembled. This CLIP domain prevents the premature binding of self-peptide fragments present in ER prior to MHC II localization within the endosomal compartment. The ER-resident chaperone protein calnexin rapidly associates with newly synthesized alpha, beta and invariant chains, and remains associated until the final nonamer assembly. The stoichiometry of calnexin in this interaction and the dynamics of association-dissociation are not known. Calnexin may stabilize the free class II chains and regulate their intracellular transport by facilitating the production of transport competent molecules out of the ER (Anderson & Cresswell 1994, Schreiber et al. 1995).
Where:
  Invariant chain trimer = complex of 3 CD74
  alpha beta dimer:Ii trimer:calnexin = complex of CANX, Invariant chain trimer, MHC II alpha beta heterodimer
PMID: 19703008, 8313912, 7519244, 21116285, 8415765, 16618111, 2190094, 8148318, 1656276, 8689559, 1956401, 9312039
Next: step 3

Step 3. Formation of nonameric complex
Reaction: alpha beta dimer:Ii trimer:calnexin + 2 MHC II alpha beta heterodimer => 2xMHC II alpha beta heterodimer:alpha beta dimer:Ii trimer:calnexin
Compartment: lumenal side of endoplasmic reticulum membrane
Progressive addition of two more preformed alpha beta dimers to the invariant chain trimer and alpha beta complex ((alpha beta)1:(Ii)3) forms the complete nonameric structure ((alpha beta:Ii)3). Calnexin then disassociates on egress of the nonameric complex from the ER.
Where:
  2xMHC II alpha beta heterodimer:alpha beta dimer:Ii trimer:calnexin = complex of alpha beta dimer:Ii trimer:calnexin, 2 MHC II alpha beta heterodimer
PMID: 16618111, 1956401, 9312039
Next: step 4

Step 4. Dissociation of CANX from nonameric complex
Reaction: 2xMHC II alpha beta heterodimer:alpha beta dimer:Ii trimer:calnexin [lumenal side of endoplasmic reticulum membrane] => CANX [endoplasmic reticulum lumen] + 2xMHC II alpha beta heterodimer:alpha beta dimer:Ii trimer [lumenal side of endoplasmic reticulum membrane]
Calnexin disassociates on egress of the nonameric complex from the ER.
Where:
  2xMHC II alpha beta heterodimer:alpha beta dimer:Ii trimer = complex of 2 MHC II alpha beta heterodimer, alpha beta dimer:Ii trimer
  alpha beta dimer:Ii trimer = complex of Invariant chain trimer, MHC II alpha beta heterodimer
PMID: 16618111, 1956401, 9312039
Next: step 5

Step 5. Formation of COPII vesicle
Reaction: Nonameric complex [lumenal side of endoplasmic reticulum membrane] + Sar1b:GTP:Sec23p:Sec24p:Sec13p:Sec31p Complex [endoplasmic reticulum membrane] => Nonameric complex in COPII vesicle [ER to Golgi transport vesicle membrane]
Immediately after assembly in the ER nonameric (alpha beta:Ii)3 complexes egress from ER, facilitated by the presence of Ii, and enter the Golgi complex (Wolf & Ploegh 1995, Geuze 1998). Incorrectly folded or oligomerized alpha, beta and Ii chains are retained in the ER and degraded. The Sec23/24-Sar1 pre-budding complex binds to the nonameric complex and then recruits Sec13/31 outer shell, which buds off from the membrane as a coat protein complex II (COPII) vesicle to be transported to the Golgi complex (Bickford et al. 2004).
Where:
  Nonameric complex = complex of Invariant chain trimer, 3 MHC II alpha beta heterodimer
  Sar1b:GTP:Sec23p:Sec24p:Sec13p:Sec31p Complex = complex of SAR1B:GTP:SEC23:SEC24, Sec13p:Sec31p Complex
  SAR1B:GTP:SEC23:SEC24 = complex of SEC23:SEC24, SAR1B:GTP
  SEC23:SEC24 = complex of SEC23A, SEC24
  SEC24 = any of SEC24A, SEC24B, SEC24C, SEC24D
  SAR1B:GTP = complex of GTP, SAR1B
  Sec13p:Sec31p Complex = complex of SEC13, SEC31A
  Nonameric complex in COPII vesicle = complex of Nonameric complex, Sar1b:GTP:Sec23p:Sec24p:Sec13p:Sec31p Complex
PMID: 19703008, 11790530, 15093828, 9639994, 8689559, 2391366
Next: step 6, step 7

Step 6. Fusion of COPII vesicle with Golgi complex
Reaction: Nonameric complex in COPII vesicle [ER to Golgi transport vesicle membrane] => Sar1b:GTP:Sec23p:Sec24p:Sec13p:Sec31p Complex [endoplasmic reticulum membrane] + Nonameric complex [Golgi membrane]
The COPII vesicle uncoats and fuses with the cis-Golgi, releasing the MHC II:Ii complex into the Golgi.
PMID: 11790530, 10480952
Next: step 7

Step 7. Translocation of MHC II:Ii complex to TGN
Reaction: Nonameric complex [Golgi membrane] => Nonameric complex [trans-Golgi network membrane]
Nonameric MHC II:Ii complex move through the various cisternae to reach the trans-golgi network (TGN), a tubulo-vesicular organelle located at the trans-face of Golgi stacks. From the TGN, MHC II:Ii complexes are targeted to the endocytic pathway for peptide loading.
PMID: 19703008, 10480952, 11790530, 11529500
Next: step 8, step 14

Step 8. Transport of MHC II:Ii complex to plasma membrane
Reaction: Nonameric complex [trans-Golgi network membrane] => MHC class II alpha/beta/Ii nonamer [transport vesicle membrane]
The newly formed MHC II-Ii complex exits the TGN and ultimately is delivered to late-endosome/lysosome compartments. A proportion of the nonameric complex traffics directly from the TGN to these compartments, while a substantial population follow the indirect pathway involving transport from the TGN to the plasma membrane, followed by endocytic delivery to early endosomes, late endosomes, and finally lysosomes (McCormick et al. 2005). Transport carrier vesicles may traffic the cargo MHC II-Ii complex from the TGN to the plasma membrane.
Where:
  MHC class II alpha/beta/Ii nonamer = complex of Invariant chain trimer, 3 HLA II alpha chain, 3 HLA II beta chain
PMID: 16824007, 8397411, 14731593, 10540230, 15911768
Next: step 9

Step 9. Insertion of MHC II:Ii complex in to the plasma membrane
Reaction: MHC class II alpha/beta/Ii nonamer [transport vesicle membrane] => MHC class II alpha/beta/Ii nonamer [plasma membrane]
On reaching the cell surface, transport carrier vesicles insert the cargo MHC II:Ii complex into the plasma membrane.
PMID: 8397411, 10540230
Next: step 10

Step 10. Recruitment of clathrin coated vesicle by Ii
Reaction: MHC class II alpha/beta/Ii nonamer + Clathrin:AP-2 complex => Clathrin coated MHC class II alpha/beta/Ii nonamer
Compartment: plasma membrane
Plasma membrane-associated nonameric complexes (MHC II alpha/beta/Ii complex) are rapidly internalized and delivered to late endosomes (LEs) and lysosomes. The dileucine-based signal present in the cytoplasmic tail of Ii is required for sorting of the nonameric MHC II-Ii complex from the plasma membrane to peptide loading compartments. These signals promote rapid internalization by recognising and binding to clathrin adaptor AP-2, a scaffolding-protein complex that brings together components of the vesicle-formation machinery. AP-2 is an essential component of an endocytic clathrin coat and participates in initiation of coat assembly. The critical role of AP2 in delivering MHC II:Ii complex to antigen processing compartments came from RNA interference studies targeting clathrin and AP2. The knockout of AP2 profoundly inhibited MHC II:Ii complex internalization and resulted in the accumulation of Ii at the surface (Dugast et al. 2005, McCormick et al. 2005).
Where:
  Clathrin:AP-2 complex = complex of 3xCLTA:3xCLTC, AP-2 complex
  3xCLTA:3xCLTC = complex of 3 CLTA, 3 CLTC
  AP-2 complex = complex of Adaptor protein complex 2 (AP-2) large adaptins, AP2M1, AP2B1, AP2S1
  Adaptor protein complex 2 (AP-2) large adaptins = any of AP2A1, AP2A2(1-939)
  Clathrin coated MHC class II alpha/beta/Ii nonamer = complex of MHC class II alpha/beta/Ii nonamer, Clathrin:AP-2 complex
PMID: 8397411, 15749704, 15911768
Next: step 11

Step 11. Internalization of MHC II:Ii clathrin coated vesicle
Reaction: GTP [cytosol] + SH3GL2 [plasma membrane] + Clathrin coated MHC class II alpha/beta/Ii nonamer [plasma membrane] + H2O [cytosol] => GDP [cytosol] + Clathrin coated MHC class II alpha/beta/Ii nonamer [clathrin-coated endocytic vesicle membrane] + Pi [cytosol]
Catalysed by: Dynamin-1/2/3 [plasma membrane], GTPase activity (EC 3.6.5.-)
MHC II:Ii complexes are internalized in to the endocytic clathrin coated-pit. Dynamin, the GTPase involved in the scission of clathrin-coated vesicles from plasma membrane is observed to be involved in the effective endocytosis of MHC II:Ii complexes. Wang et al, demonstrated that overexpression of a dominant-negative mutant of the GTPase dynamin resulted in the cell surface accumulation of MHC II:Ii complex, supporting that endocytosis is required for delivery to antigen processing compartments (Wang et al, 1997). However, another study using the same dynamin mutant generated opposite conclusions (Davidson, 1999). This discrepancy may be caused by differences in experimental set-up and in the levels of expression of the dynamin mutant and MHC II chains (Dugast et al, 2005).
Where:
  Dynamin-1/2/3 = any of DNM1, DNM3, DNM2
PMID: 10480952, 8397411, 15749704, 9202021
Next: step 12

Step 12. Uncoating of clathrin-coated vesicles and fusion with endosomes
Reaction: Clathrin coated MHC class II alpha/beta/Ii nonamer [clathrin-coated endocytic vesicle membrane] => Nonameric complex [endocytic vesicle membrane] + SH3GL2 [clathrin-coated endocytic vesicle membrane] + Clathrin:AP2 complex [clathrin-coated endocytic vesicle membrane]
MHC II:Ii complexes bound to clathrin-coated vesicles rapidly fuse with endosomes.
Where:
  Clathrin:AP2 complex = complex of Adaptor protein 2 complex, 3xCLTA:3xCLTC
  Adaptor protein 2 complex = complex of Adaptor protein complex 2 (AP-2) large adaptins, AP2B1, AP2M1, AP2S1
PMID: 8397411
Next: step 13

Step 13. Trafficking of nonameric complex in the endocytic pathway
Reaction: Nonameric complex [endocytic vesicle membrane] => Nonameric complex [lysosomal membrane]
The internalized nonameric complex passes through the endocytic pathway and finally reach the acidic late endosomal/lysosomal compartments, where the Ii component is progressively degraded by proteases. Proteolysis of Ii occurs through sequential cleavages from the lumenal (C-terminal) side, generating cleavage products of approximately 22 kDa (lip22) and 10 kDa (lip10), finally leaving only CLIP bound within the peptide binding groove of MHC II (Landsverk et al. 2009).
PMID: 19703008, 14731593
Next: step 17

Step 14. TGN-lysosomal vesicle coat assembly
Reaction: Clathrin Triskelion [cytosol] + AP-1 Complex [cytosol] + Dynamin [cytosol] + Nonameric complex [trans-Golgi network membrane] + Arf1-GTP [Golgi membrane] => AP-1 Complex:Arf1-GTP:Clathrin Triskelion:Nonameric complex [trans-Golgi network membrane]
The trans-Golgi network (TGN) is the sorting and package centre for trafficking cargo to the endoplasmic reticulum, plasma membrane and endosomes. Signal peptides determine the sorting and trafficking of proteins to the endosomal-lysosomal pathway or to the cell surface. The main signals that mediate targeting of MHC-II molecules to the endocytic pathway are two dileucine-based motifs, Leu23-Ile24 and Pro31-Leu33 present in the short cytoplasmic tail of Ii (Odorizzi et al. 1994). These motifs bind both the adaptor proteins AP-1 and AP-2, which are components of clathrin coats associated with the TGN/endosomes and the plasma membrane, respectively (McCormick et al. 2005). The precise pathway of class II:Ii complex trafficking from TGN to endocytic pathway is not well understood. In one view MHC II:Ii complexes directly traffic from the TGN to lysosomes, possibly using AP-1 dependent endocytic vesicles (Peters et al. 1991, Amigorena et al. 1994). Alternatively trafficking occurs via transient expression on the cell surface followed by rapid internalization and delivery to endocytic compartments. Early immunoelectron microscopy data has shown the presence of MHC class II:Ii complex molecules primarily in TGN and lysosomes (Peters et al. 1991, Hiltbold & Roche 2002). This theory was further supported by a study examining the trafficking of sulphate-tagged class II molecules, which concluded that the rapid appearance of these molecules in lysosomes was consistent with their direct transport from the TGN to lysosomes (Hiltbold & Roche 2002, Davidson 1999). The transport of cargo MHC II:Ii complexes from the TGN to lysosomes may be mediated by small TGN vesicles coated with AP-1 and clathrin. The di-leucine-based sorting signal in the Ii cytoplasmic chain recruits AP-1 and clathrin from cytosol to TGN to form AP-1 clathrin-coated TGN-derived vesicles. This process is regulated by the small GTPase ARF-1 (Salamero et al. 1996).
Where:
  Clathrin Triskelion = complex of 3 CLTC-1, 3 CLTA-1
  AP-1 Complex = complex of AP-1 mu, AP1G1, AP1B1, AP-1 sigma
  AP-1 mu = any of AP1M1, AP1M2
  AP-1 sigma = any of AP1S1, AP1S2, AP1S3
  Dynamin = any of DNM2, DNM1, DNM3
  Arf1-GTP = complex of GTP, Arf1
  AP-1 Complex:Arf1-GTP:Clathrin Triskelion:Nonameric complex = complex of Clathrin Triskelion, AP-1 Complex, Dynamin, Nonameric complex, Arf1-GTP
PMID: 7592972, 14731593, 11790530, 7650016, 2121367, 15911768, 8939989, 10593899, 10480952, 8034737, 9497313, 8177316, 11520080
Next: step 15, step 21

Step 15. Translocation of TGN-lysosome vesicle to lysosome
Reaction: GTP [cytosol] + AP-1 Clathrin coated nonameric complex [trans-Golgi network membrane] => GDP [cytosol] + TGN-lysosome vesicle with nonameric complex [trans-Golgi network membrane] + Pi [cytosol] + Dynamin [cytosol]
Catalysed by: Dynamin [cytosol], GTPase activity (EC 3.6.5.-)
Budding vesicles loaded with the nonameric complex bud off from the TGN to reach the late-endosome/lysosome membrane.
Where:
  AP-1 Clathrin coated nonameric complex = complex of AP-1 Complex, Clathrin, Nonameric complex, Dynamin
  Clathrin = complex of 3 CLTC-1, 3 CLTA-1
  TGN-lysosome vesicle with nonameric complex = complex of AP-1 Complex, Clathrin, Nonameric complex
PMID: 10593899, 7592972, 10480952, 9497313, 7650016, 2121367, 8939989
Next: step 16

Step 16. TGN-lysosome vesicle uncoating and release of nonameric complex to lysosome
Reaction: TGN-lysosome vesicle with nonameric complex [trans-Golgi network membrane] => Clathrin Triskelion [cytosol] + Nonameric complex [lysosomal membrane] + AP-1 Complex [cytosol]
On reaching the late endosomes/lysosomes the TGN-lysosome vesicle uncoats and fuses with the lysosome to releases the MHC II nonameric complex.
PMID: 10480952, 7650016
Next: step 17

Step 17. Initial proteolyis of Ii by aspartic proteases to lip22
Reaction: Nonameric complex => MHC II:lip22 nonamer
Compartment: lysosomal membrane
Catalysed by: LGMN [lysosomal lumen], cysteine-type endopeptidase activity (EC 3.4.22.-)
Within acidic endocytic compartments Ii is proteolytically cleaved, ultimately freeing the class II peptide-binding groove for loading of antigenic peptides. Ii is degraded in a stepwise manner by a combination of aspartyl and cysteine proteases, following a well defined path with intermediates lip22, lip10 and finally CLIP. The initial Ii cleavage has been ascribed to leupeptin-insensitive cysteine or aspartic proteases, which include aspartyl protease and asparagine endopeptidase (AEP) (Maric et al. 1994, Manoury et al. 2003, Costantino et al. 2008). These proteases generate 22 kDa fragments of Ii (lip22). The trimerization domain of human Ii (residues 134-208) has three possible AEP cleavage sites, Asn148, 165 and 171. Asn171, located at the C-terminal end of helix B, is the demonstrated cleavage site for AEP (Manoury et al. 2003, Jasanoff et al. 1998). This cleavage eliminates the C-terminal trimerization domain of Ii, which causes disassociation of the (MHC II:Ii)3 nonamer and exposes new cleavage sites in the MHC II:lip22 trimers (Villadangos et al. 1999, Guillaume et al. 2008). The residue numbering of Ii given above is based on Uniprot isoform 1.
Where:
  MHC II:lip22 nonamer = complex of 3 MHC II alpha/beta dimer, lip22 trimer
  MHC II alpha/beta dimer = complex of HLA II alpha chain, HLA II beta chain
  lip22 trimer = complex of 3 CD74(1-176)
PMID: 18292509, 9843486, 10631941, 18582577, 8134367
Next: step 18

Step 18. Cleavage of lip22 to lip10
Reaction: MHC II:lip22 nonamer => MHC II:lip10 nonamer
Compartment: lysosomal membrane
Catalysed by: Cathepsin [lysosomal lumen], cysteine-type endopeptidase activity (EC 3.4.22.-)
The cleavage of lip22 occurs in residues 115-125, closer to the C-terminus than CLIP (residues 81-105). The resulting lip10 fragment is approximately 100 residues long and extends just through the C-terminus of the Ii CLIP. The proteases responsible for generating lip10 in vivo are not determined. Cysteine proteases like cathepsin S (CatS) are capable of degrading lip22 to lip10 (Bania et al. 2003) but in the presence of LHVS, an inhibitor of CatS, lip22 degradation is still observed, suggesting that other proteases are involved (Villadangos et al. 1997), possibly aspartic proteinases such as cathepsins D and E (Kageyama et al. 1996). The degradation of lip22 may depend on cell type (Bania et al. 2003). The lip22 and lip10 intermediate forms are still maintained as a nonameric complex due to the existence of the last trimerisation domain in the transmembrane region.
Where:
  MHC II:lip10 nonamer = complex of 3 MHC II alpha/beta dimer, lip10 trimer
  lip10 trimer = complex of 3 CD74(1-117)
  Cathepsin = any of CTSS, CTSA(29-480), CTSB(80-333), CTSC(25-134), CTSD(65-412), CTSE(54-396), CTSF, CTSH(116-335), CTSK, CTSL1(114-288), CTSL2 (CTSV), CTSO
PMID: 8687433, 12748383, 11684289, 12078484, 9254653
Next: step 19

Step 19. Generation of CLIP from lip10
Reaction: MHC II:lip10 nonamer => 3 MHC II:CLIP
Compartment: lysosomal membrane
Catalysed by: Cathepsin [lysosomal lumen], cysteine-type endopeptidase activity (EC 3.4.22.-)
The lip10 fragments bound in the nonameric complex are processed leaving only the CLIP fragment (81-105) bound to the MHC II peptide binding groove. Three cysteine proteases have been shown to be capable of digesting lip10, each with a different expression pattern among different APC. Cathepsin (Cat) S digests Ii in B cells and dendritic cells, thymic epithelial cells use Cat L and Cat L, while Cat S and F are active in macrophages (Villadangos, 2001; Bryant et al, 2002). Cat S appears to be the major enzyme involved as demonstrated by the use of specific inhibitors and of knockout experiments (Stumptner-Cuvelette et al. 2002). Following lip10 digestion, the MHC-like molecule HLA-DM induces the exchange of CLIP fragment for a highly diverse array of antigens (Denzin & Cresswell. 1995).
Where:
  MHC II:CLIP = complex of MHC II alpha/beta dimer, CD74(81-104)
PMID: 12748383, 9545226, 11684289, 10748235, 10631941, 10072072, 11853874, 12078484, 7606781
Next: step 20

Step 20. Disassociation of CLIP from MHC II
Reaction: HLA-DM/HLA-DO [lysosomal membrane] + MHC II:CLIP [lysosomal membrane] => CD74(81-104) [lysosomal lumen] + peptide free MHC II:HLA-DM [lysosomal membrane]
To gain the capacity to activate antigen-specific T cells, MHC class II-associated CLIP must be exchanged for an antigenic peptide (Kropshofer et al. 1999). There are two CLIP variants in humans: CLIP(long) with 21-26 residues, and CLIP(short) with 14-19 residues. CLIP(long) disassociates rapidly from HLA-DR molecules at endosomal/lysosomal pH, whereas CLIP(short) displays a lower off-rate. The N-terminal 9 residues of CLIP (81-89) facilitate its rapid release (Urban et al. 1994, Kropshofer et al. 1995a, Kropshofer et al. 1995b). The non-classical MHC class II molecule HLA-DM (DM) functions as a mediator of peptide exchange by accelerating the removal of CLIP. DM mediated peptide release involves a direct interaction between DM and the class II molecule. In addition to peptide release, DM also acts as a chaperone for MHC class II molecules in endosomal/lysosomal compartments. It stabilizes the peptide-receptive empty MHC II molecules and prevents them from unfolding and also favors the generation of high-stability peptide-MHC class II complexes by promoting release of low-stability peptide ligands (Kropshofer et al. 1999, Kropshofer et al. 1997). Another non-classical MHC II molecule HLA-DO (DO), only expressed in B-cells and thymic epithelial cells, binds tightly to DM modulating DM activity both negatively and positively, depending on the amount of DO present in an APC. Heterotypic DR-DM-DO complexes are receptive for peptide loading, in these complexes DO does not appear to be inhibitory (Denzin et al. 1997, Kropshofer et al. 1998, Kropshofer et al. 1999).
Where:
  HLA-DM/HLA-DO = any of HLA-DM, HLA-DM:HLA-DO
  HLA-DM = complex of HLA-DMA, HLA-DMB
  HLA-DM:HLA-DO = complex of HLA-DM, HLA-DO
  HLA-DO = complex of HLA-DOB, HLA-DOA
  peptide free MHC II:HLA-DM = complex of MHC II alpha/beta dimer, HLA-DM/HLA-DO
PMID: 10631952, 9606180, 8046351, 7667286, 9311912, 7481823, 9075930
Next: step 25

Step 21. Dissociation of Arf1:GDP, AP-1 Clathrin coated nonameric complex
Reaction: AP-1 Complex:Arf1-GTP:Clathrin Triskelion:Nonameric complex [trans-Golgi network membrane] => Arf1-GDP [cytosol] + AP-1 Clathrin coated nonameric complex [trans-Golgi network membrane] + Pi [cytosol]
The trans-Golgi network (TGN) is the sorting and package centre for trafficking cargo to the endoplasmic reticulum, plasma membrane and endosomes. Signal peptides determine the sorting and trafficking of proteins to the endosomal-lysosomal pathway or to the cell surface. The main signals that mediate targeting of MHC-II molecules to the endocytic pathway are two dileucine-based motifs, Leu23-Ile24 and Pro31-Leu33 present in the short cytoplasmic tail of Ii (Odorizzi et al. 1994). These motifs bind both the adaptor proteins AP-1 and AP-2, which are components of clathrin coats associated with the TGN/endosomes and the plasma membrane, respectively (McCormick et al. 2005).
The precise pathway of class II:Ii complex trafficking from TGN to endocytic pathway is not well understood. In one view MHC II:Ii complexes directly traffic from the TGN to lysosomes, possibly using AP-1 dependent endocytic vesicles (Peters et al. 1991, Amigorena et al. 1994). Alternatively trafficking occurs via transient expression on the cell surface followed by rapid internalization and delivery to endocytic compartments. Early immunoelectron microscopy data has shown the presence of MHC class II:Ii complex molecules primarily in TGN and lysosomes (Peters et al. 1991, Hiltbold & Roche 2002). This theory was further supported by a study examining the trafficking of sulphate-tagged class II molecules, which concluded that the rapid appearance of these molecules in lysosomes was consistent with their direct transport from the TGN to lysosomes (Hiltbold & Roche 2002, Davidson 1999). The transport of cargo MHC II:Ii complexes from the TGN to lysosomes may be mediated by small TGN vesicles coated with AP-1 and clathrin. The di-leucine-based sorting signal in the Ii cytoplasmic chain recruits AP-1 and clathrin from cytosol to TGN to form AP-1 clathrin-coated TGN-derived vesicles. This process is regulated by the small GTPase ARF-1 (Salamero et al. 1996).
Where:
  Arf1-GDP = complex of Arf1, GDP
PMID: 7592972, 14731593, 11790530, 7650016, 2121367, 15911768, 8939989, 10593899, 10480952, 8034737, 9497313, 8177316, 11520080

Step 22. MHC class II antigen internalization
Reaction: Antigen [extracellular region] => Antigen [lysosomal lumen]
MHC II typically presents antigens derived from exogenous proteins internalized by APCs such as macrophages, B cells or dendritic cells. Different types of antigen use different routes of internalization. Endocytosis may be specific, mediated by a range of receptors expressed on APC, or may occur by nonspecific mechanisms such as phagocytosis, macropinocytosis or autophagy. Antigens are first loaded into endocytic vesicles and progress along the early endosomes (EE)-late endosomes (LE) lysosomal axis. Antigens are exposed to increasingly acidic, more denaturing and proteolytic conditions (Doherty & McMahon 2009, Underhill & Ozinsky 2002).
PMID: 10092778, 11714749, 19317650, 11861619, 8970738
Next: step 23

Step 23. Reduction of disulphide bonds in MHC II antigens
Reaction: Antigen => unfolded antigen
Compartment: lysosomal lumen
Catalysed by: IFI30, oxidoreductase activity, acting on a sulfur group of donors (EC 1.8)
MHC class II epitopes require protein denaturation and removal of intra- and inter-chain disulphide bonds prior to proteolysis. The lysosomal thiol reductase gamma-IFN-inducible lysosomal thiol reductase (GILT) has been shown to facilitate MHC class II-restricted antigen (Ag) processing by breaking disulphide bonds. GILT is constitutively expressed in APCs. The reduction of disulphide bonds by mature GILT is optimal at acidic pH (Hastings et al. 2006, Arunachalam et al. 2000).
PMID: 17142755, 10639150
Next: step 24

Step 24. MHC class II antigen processing
Reaction: unfolded antigen => 3 MHC class II epitopes
Compartment: lysosomal lumen
Catalysed by: Cathepsin, cysteine-type endopeptidase activity (EC 3.4.22.-)
Antigen processing and loading on to MHC class II molecules occurs in late endocytic/lysosomal vesicles, where epitopes which require extensive proteolytic processing are generated (Bryant & Ploegh 2004). These late endosome/lysosomal-like compartments are enriched in MHC II and are referred to as MIICs (MHC class II compartments) (Peters et al. 1991). A variety of lysosomal proteases like cathepsins S, D, B etc. and Asparaginyl endopeptidase (AEP) are suggested to be involved in the processing of antigens to generate CD4+ T cell epitopes (Deusing et al. 1998, Shi et al. 1999, Zhang et al. 2000, Pluger et al. 2002, Wiendl et al. 2003, Watts et al. 2005). An initial cleavage by endopeptidases (AEP) would be necessary to unlock the antigen and allow further trimming of the ends by exopeptidases (Cathepsins). In the acidic environment of the lysosome, cathepsins are generally activated by autocatalytic cleavage of a propeptide which otherwise blocks the active site.
PMID: 10809954, 11813165, 1847504, 12742663, 9539769, 10072072, 16181339, 14734116
Next: step 25

Step 25. Loading of antigenic peptides
Reaction: MHC class II epitopes [lysosomal lumen] + peptide free MHC II:HLA-DM [lysosomal membrane] => peptide loaded MHC class II [lysosomal membrane] + HLA-DM/HLA-DO [lysosomal membrane]
In the acidic compartments of MIICs the empty MHC II molecules are protected from unfolding and degradation by HLA-DM (DM). DM acts as a peptide editor, favouring the formation and presentation of long-lived MHC II peptide complexes on the surface of APCs. The intrinsic stability of a ligand determines whether a peptide is resistant or sensitive to DM-mediated release (Kropshofer et al. 1996, Weber et al. 1996). From X-ray structure analysis it is known that two types of forces contribute to the intrinsic stability of class II-peptide complexes: i) interactions of the anchor side chains of the peptides with specificity pockets of polymorphic residues of the peptide binding groove of MHC II and ii) hydrogen bonds between the peptide backbone and conserved residues of the peptide binding grooves (Stern et al. 1994, Kropshofer et al. 1999). Naturally-processed antigenic peptides 14-16 residues in length with many anchor residues and few destabilizing residues (glycine and proline) at non-anchor positions are the most resistant to DM-mediated release (Radrizzani et al. 1999, Kropshofer et al. 1999).
Where:
  peptide loaded MHC class II = complex of MHC II alpha/beta dimer, MHC class II epitopes
PMID: 10631952, 10064083, 8849454, 8947036, 8145819
Next: step 26

Step 26. Transport of antigen loaded MHC II molecules to surface
Reaction: peptide loaded MHC class II [lysosomal membrane] + ARP-1 [cytosol] + Kinesins:Dynactin:microtubule [cytosol] + Dynein:Dynactin:microtubule [cytosol] + SPTBN2 [cytosol] + RAB7:RILP:ORP1L complex [lysosomal membrane] + ATP [cytosol] => ARP-1 [cytosol] + Kinesins:Dynactin:microtubule [cytosol] + ADP [cytosol] + Dynein:Dynactin:microtubule [cytosol] + SPTBN2 [cytosol] + RAB7:RILP:ORP1L complex [lysosomal membrane] + MHC Class II bearing antigen peptide [plasma membrane]
Once MHC class II-peptide complexes are formed, they must be transported back to the cell surface. It is unclear how this occurs. LEs/lysosomes with peptide loaded MHC II molecules may move in a bidirectional manner in a stop-and-go fashion along microtubules to the plasma membrane, driven by the activities of the oppositely-directed motor proteins dynein and kinesin (Wubbolts et al. 1996, 1999, Chow et al. 2002, Rocha & Neefjes 2008, Rocha et al. 2009). Ultimately, LEs/lysosomes fuse to the plasma membrane delivering the MHC II-peptide complexes to the surface (Raposo et al. 1996, Rocha & Neefjes 2008). RAB7-GTP present on LEs/lysosome membrane interacts with Rab7-interacting lysosomal protein (RILP) and oxysterol-binding protein-related protein 1L (ORP1L) to form a tripartite RILP-Rab7-ORP1L complex. RILP binds to the p150 dynactin subunit to recruit the dynein or kinesin motor proteins. ORP1L recruits this complex to betaIII spectrin domains, which appears to be critical for dynein motor activation and transport of LEs/lysosome vesicles to the cell periphery (Johansson et al. 2007, Rocha & Neefjes 2008).
Where:
  ARP-1 = any of ACTR1B, ACTR1A
  Kinesins:Dynactin:microtubule = complex of Kinesins, Dynactin, Microtubule
  Kinesins = any of Kinesin-1, Kinesin-2, Kinesin-3 dimers, Chromokinesin dimers, Kinesin-5 homotetramer, Centralspindlin, KIF18A dimer, CENP-E dimer, KIF26A, KIF15 dimer, Kinesin-13 dimers
  Kinesin-1 = complex of 2 Kinesin-1 heavy chain, 2 KLC1,KLC2,KLC3,KLC4
  Kinesin-1 heavy chain = any of KIF5A, KIF5B
  KLC1,KLC2,KLC3,KLC4 = any of KLC1, KLC2, KLC3, KLC4
  Kinesin-2 = complex of KIF3A, KIF3A partners, KIFAP3
  KIF3A partners = any of KIF3B, KIF3C
  Kinesin-3 dimers = any of KIF3A dimer, KIF3B dimer, KIF5B dimer, KIF5C dimer
  KIF3A dimer = complex of 2 KIF3A
  KIF3B dimer = complex of 2 KIF3B
  KIF5B dimer = complex of 2 KIF5B(1-?)
  KIF5C dimer = complex of 2 KIF5C(?-?)
  Chromokinesin dimers = any of Kinesin-10, Kinesin-4 homodimers
  Kinesin-10 = complex of 2 KIF22
  Kinesin-4 homodimers = any of KIF4A homodimer, KIF4B homodimer
  KIF4A homodimer = complex of 2 KIF4A
  KIF4B homodimer = complex of 2 KIF4B
  Kinesin-5 homotetramer = complex of 4 KIF11
  Centralspindlin = complex of 2 Kinesin-6, 2 RACGAP1
  Kinesin-6 = any of KIF23, KIF20A
  KIF18A dimer = complex of 2 KIF18A
  CENP-E dimer = complex of 2 CENPE
  KIF15 dimer = complex of 2 KIF15
  Kinesin-13 dimers = any of KIF2A dimer, KIF2B dimer, MCAK dimer
  KIF2A dimer = complex of 2 Kif2a
  KIF2B dimer = complex of 2 Kif2B
  MCAK dimer = complex of 2 KIF2C
  Dynactin = complex of Dynactin rod, Dynactin arm
  Dynactin rod = complex of CAPZ, Arp1 octameric polymer, Arp11:p62:p25:p27
  CAPZ = any of CAPZA1:CAPZB, CAPZA2:CAPZB, CAPZA3:CAPZB
  CAPZA1:CAPZB = complex of CAPZA1, CAPZB
  CAPZA2:CAPZB = complex of CAPZB, CAPZA2
  CAPZA3:CAPZB = complex of CAPZA3, CAPZB
  Arp1 octameric polymer = complex of 8 ACTR1A
  Arp11:p62:p25:p27 = complex of ACTR10, Pointed end complex
  Pointed end complex = complex of DCTN4, DCTN5, DCTN6
  Dynactin arm = complex of DCTN1 dimer, Dynactin shoulder
  DCTN1 dimer = complex of 2 DCTN1
  Dynactin shoulder = complex of Dynamitin tetramer, DCTN3 dimer
  Dynamitin tetramer = complex of 4 DCTN2
  DCTN3 dimer = complex of 2 DCTN3
  Microtubule = complex of 13 Microtubule protofilament
  Dynein:Dynactin:microtubule = complex of Dynactin, Microtubule, Dynein complex
  Dynein complex = complex of 2 DLCs, 2 DLIs, DHC dimer, 2 DICs
  DLCs = any of DYNLL1, DYNLL2
  DLIs = any of DYNC1LI2, DYNC1LI1
  DHC dimer = complex of 2 DYNC1H1
  DICs = any of DYNC1I1, DYNC1I2
  RAB7:RILP:ORP1L complex = complex of 2 RAB7A:GTP, RILP dimer, 2 OSBPL1A
  RAB7A:GTP = complex of RAB7A(1-207), GTP
  RILP dimer = complex of 2 RILP
  MHC Class II bearing antigen peptide = complex of MHC class II alpha/beta dimer, MHC class II epitopes
  MHC class II alpha/beta dimer = complex of HLA II beta chain, HLA II alpha chain
PMID: 19564404, 17283181, 8642258, 10036229, 8909537, 12198549, 18046453

Step 27. LAG3 (CD233) binds MHC II
Reaction: LAG3 + MHC class II alpha/beta dimer => LAG3:MHC II
Compartment: plasma membrane
Melanomas often express MHC II molecules along with tumor-associated and tumor-specific Ags, which could make these tumors detectable and elemintaed by the immune system. However the expression of MHC II molecules by melanoma cells has been instead associated with poor prognosis (Ruiter et al. 1991, Deffrennes et al. 2001, Ostmeier et al. 2001, Martins et al. 2009). The exact role that MHC II might have in melanoma progression is unclear; it was suggested that MHC II can be involved in the escape of melanoma cells from immune surveillance. Lymphocyte-activation gene 3 (LAG3) belongs to Ig superfamily and is expressed by various subsets of tumor-infiltrating leukocytes. LAG3 is a natural ligand for MHC II and binds MHC II with a much higher avidity than CD4. LAG3 protects MHC II positive melanoma cells from apoptosis. Hemon et al proposes that LAG3-MHC II molecular interaction as a novel pathway enabling melanoma cells not only to escape immune attack but also to counter drug effects and to survive (Hemon et al. 2011).
Where:
  LAG3:MHC II = complex of MHC class II alpha/beta dimer, LAG3
PMID: 11418637, 1912517, 19574933, 11531780, 21441454

Genes (108): ACTR10, ACTR1A, ACTR1B, AP1B1, AP1G1, AP1M1, AP1M2, AP1S1, AP1S2, AP1S3, AP2A1, AP2A2, AP2B1, AP2M1, AP2S1, ARF1, CANX, CAPZA1, CAPZA2, CAPZA3, CAPZB, CD74, CENPE, CLTA, CLTC, CTSA, CTSB, CTSC, CTSD, CTSE, CTSF, CTSH, CTSK, CTSL, CTSO, CTSS, CTSV, DCTN1, DCTN2, DCTN3, DCTN4, DCTN5, DCTN6, DNM1, DNM2, DNM3, DYNC1H1, DYNC1I1, DYNC1I2, DYNC1LI1, DYNC1LI2, DYNLL1, DYNLL2, HLA-DMA, HLA-DMB, HLA-DOA, HLA-DOB, HLA-DPA1, HLA-DPB1, HLA-DQA1, HLA-DQA2, HLA-DQB1, HLA-DQB2, HLA-DRA, HLA-DRB1, HLA-DRB3, HLA-DRB4, HLA-DRB5, IFI30, KIF11, KIF15, KIF18A, KIF20A, KIF22, KIF23, KIF26A, KIF2A, KIF2B, KIF2C, KIF3A, KIF3B, KIF3C, KIF4A, KIF4B, KIF5A, KIF5B, KIF5C, KIFAP3, KLC1, KLC2, KLC3, KLC4, LAG3, LGMN, OSBPL1A, RAB7A, RACGAP1, RILP, SAR1B, SEC13, SEC23A, SEC24A, SEC24B, SEC24C, SEC24D, SEC31A, SH3GL2, SPTBN2